Reaction: 1-9-hexadecenoyl-2-tetracosanoyl-sn-glycerol-3-phosphate (MNXM1093543) + CoA (MNXM727276) = tetracosanoyl-CoA (MNXM1104012) + 1-hexadec-9-enoyl-sn-glycerol 3-phosphate (MNXM91047)
Not balanced or not checked.
Compounds:
- 1-9-hexadecenoyl-2-tetracosanoyl-sn-glycerol-3-phosphate (MNXM1093543; biggM:pa1619Z240)
- CoA (MNXM727276; chebi:57287), C21H32N7O16P3S, charge -4, SMILES CC(C)(COP(=O)([O-])OP(=O)([O-])OC[C@H]1O[C@@H](N2C=NC3=C2N=CN=C3N)[C@H](O)[C@@H]1OP(=O)([O-])[O-])[C@@H](O)C(=O)NCCC(=O)NCCS
- tetracosanoyl-CoA (MNXM1104012; chebi:65052), C45H78N7O17P3S, charge -4, SMILES CCCCCCCCCCCCCCCCCCCCCCCC(=O)SCCNC(=O)CCNC(=O)[C@H](O)C(C)(C)COP(=O)([O-])OP(=O)([O-])OC[C@H]1O[C@@H](N2C=NC3=C2N=CN=C3N)[C@H](O)[C@@H]1OP(=O)([O-])[O-]
- 1-hexadec-9-enoyl-sn-glycerol 3-phosphate (MNXM91047; biggM:1hdec9eg3p)

The same reaction in each source database:
- BiGG: Coenzyme A + 1-9-hexadecenoyl-2-tetracosanoyl-sn-glycerol-3-phosphate = 1-hexadec-9-enoyl-sn-glycerol 3-phosphate + Lignocericyl coenzyme A

Names: 1-9-hexadecenoyl-sn-glycerol-3-phosphate O-acyltransferase (24:0) (CoA Substrate)

Source identifiers: BiGG AGPATCOA_HDE_TTC_c
MetaNetX MNXR154478
